Rreb1 (MGI:MGI:2443664)
Organism: Mus musculus
Type: Gene Ontology causal activity model

Annotated activities:
- Rreb1 has DNA-binding transcription factor activity [direct assay: PMID 21159816]
- Rreb1 acts causally upstream of or within negative regulation of DNA-templated transcription (input Mir143) [direct assay: PMID 21159816]
- Rreb1 acts causally upstream of or within negative regulation of DNA-templated transcription (input Mir145a) [direct assay: PMID 21159816]